Caption: A depiction of the modulation of NF-κB signaling pathway by gut microbiota in colorectal tumorigenesis. In response to intestinal bacterial pathogens including F. nucleatum, P. anaerobius, E. coli, B. fragilis, intestinal epithelial cells employ several receptors such as TLRs and integrins to recognize distinct microbial components. The NF-κB signaling pathway is subsequently activated to induce the expression of pro-inflammatory cytokines, chemokines, adhesion molecules and other genes, which ultimately lead to the cellular processes changes and contribute to colorectal carcinogenesis.
Paper: The NF-κB Signaling Pathway, the Microbiota, and Gastrointestinal Tumorigenesis: Recent Advances. Chao Peng, et al. Front Immunol. 2020;11:1387. PMC7338561, F3
Pathway figure: Depiction of the modulation of NFKB signaling pathway by gut microbiota in colorectal tumorigenesis
